Relations of Homo sapiens CRMP1 in HumanCyc, through Pathway Commons
Pathway Commons derived these pairs by rule from the database's reactions. Any PMIDs belong to those reactions, and may not test the pair.

CRMP1 controls consumption of hydantoin.
CRMP1 controls production of N-carbamoylglycine.